Pathway: protein ubiquitination
Organism: Podospora anserina (strain S / ATCC MYA-4624 / DSM 980 / FGSC 10383) (Pleurage anserina)

Class: Protein modification

Member: Ubiquitin-conjugating enzyme E2 enzyme activator PEX22, gene PEX22 (Pa_6_4620), UniProt B2B1V9
  Location: Peroxisome membrane; Single-pass membrane protein; Cytoplasmic side
  Function: Peroxisomal protein involved in the PTS1 and PTS2 peroxisome matrix import pathways, but not required for peroxisomal membrane proteins (PMPs) import (PubMed:29307785). Assists in the ubiquitination of peroxisomal proteins by anchoring ubiquitin-conjugating enzyme E2 PEX4 to the peroxisomal membrane (By similarity). Required for meiocyte formation (PubMed:29307785).
  Evidence for the pathway: by similarity
Member: Ubiquitin-conjugating enzyme E2 PEX4, gene PEX4 (Pa_1_9240), UniProt B2AXY4, EC 2.3.2.23
  S-ubiquitinyl-[E1 ubiquitin-activating enzyme]-L-cysteine + [E2 ubiquitin-conjugating enzyme]-L-cysteine = [E1 ubiquitin-activating enzyme]-L-cysteine + S-ubiquitinyl-[E2 ubiquitin-conjugating enzyme]-L-cysteine.
  Location: Peroxisome membrane; Peripheral membrane protein; Cytoplasmic side
  Function: Peroxisomal protein involved in the PTS1 and PTS2 peroxisome matrix import pathways, but not required for peroxisomal membrane proteins (PMPs) import (PubMed:29307785). Together with the peroxisomal retrotranslocation channel, involved in the monoubiquitination of the peroxisomal targeting signal receptor PEX5 (By similarity). Required for meiocyte formation (PubMed:29307785).
  Evidence for the pathway: by similarity
